Pathway: GMP biosynthesis
Organism: Staphylococcus aureus (strain MSSA476)

Class: Purine metabolism

Sub-pathway: GMP from XMP (L-Gln route)
Step 1 of 1: GMP synthase [glutamine-hydrolyzing], gene guaA (SAS0367), UniProt Q6GC81, EC 6.3.5.2
  XMP + L-glutamine + ATP + H2O = GMP + L-glutamate + AMP + diphosphate + 2 H(+) [RHEA:11680]
  Function: Catalyzes the synthesis of GMP from XMP.
  Evidence for the pathway: by sequence model
